PIGC: pathway-derived functional interactions
Reactome functional interaction network. Organism: Homo sapiens.

PIGC is functionally linked, without direction, to [same complex] DPM2, PIGA, PIGH, PIGP, PIGQ, PIGY.